Atrazine
Hyalella azteca, Comparative Toxicogenomics Database, MeSH D001280

Interactions in context:
- [Atrazine co-treated with Chlorpyrifos] results in decreased activity of ACHE protein (PMID 12109753)
- [Atrazine co-treated with Diazinon] results in decreased activity of ACHE protein (PMID 12109753)
- [Atrazine co-treated with Methyl Parathion] results in decreased activity of ACHE protein (PMID 12109753)
